Possible Homo sapiens genes, matched automatically to the figure's text: SON, NAPA, KIN

Caption: Microbial N-cycle and chitin convergence and degradation pathway mediated through the addition of chitin. Enzymes involved in the N-cycle are indicated in blue. The metagenome reads are mapped towards these enzymes and the RPKG normalized counts representing the number of hits are illustrated by the arrow thickness in the figure. If there was a statistical effect of chitin addition, the enzyme is indicated with an asterisk (*), and a second arrow (orange) is drawn representing the normalized count of the genes related to the chitin-added samples. In addition, the chitin-degradation and its relation with the nitrogen cycle are illustrated in orange. Part of this figure was inspired on the paper of Levy-Booth et al.,.
Paper: Peat substrate amended with chitin modulates the N-cycle, siderophore and chitinase responses in the lettuce rhizobiome. C. De Tender, et al. Sci Rep. 2019;9:9890. PMC6617458, Figure 3
Pathway figure: Microbial N-cycle and chitin convergence and degradation pathway mediated through the addition of chitin
